MNXR153644: Futalosine hydrolase

Reaction: dehypoxanthine futalosine (MNXM3255) + hypoxanthine (MNXM732487) = futalosine (MNXM3596) + H2O (WATER)
Mass and charge balanced.
Compounds:
- dehypoxanthine futalosine (MNXM3255; metacycM:CPD-10484), C14H15O7, charge -1, SMILES O=C([O-])C1=CC(C(=O)CC[C@H]2O[C@@H](O)[C@H](O)[C@@H]2O)=CC=C1
- hypoxanthine (MNXM732487; chebi:17368), C5H4N4O, charge 0, SMILES O=C1NC=NC2=C1NC=N2
- futalosine (MNXM3596; chebi:58863), C19H17N4O7, charge -1, SMILES O=C([O-])C1=CC=CC(C(=O)CC[C@H]2O[C@@H](N3C=NC4=C3N=CNC4=O)[C@H](O)[C@@H]2O)=C1
- H2O (WATER; mnx:WATER), H2O, charge 0, SMILES [H]O[H]
EC numbers: 3.2.2.26 (futalosine hydrolase)

The same reaction in each source database:
- BiGG FUTH (Futalosine hydrolase): Hypoxanthine + De-hypoxanthine futalosine = H2O H2O + Futalosine
- KEGG R08587 (futalosine ribohydrolase): Futalosine + H2O <=> Dehypoxanthine futalosine + Hypoxanthine
- MetaCyc RXN-9780: futalosine + H2O => dehypoxanthine futalosine + hypoxanthine
- Rhea 25904: futalosine + H2O = dehypoxanthine futalosine + hypoxanthine
- ModelSEED rxn14263 (futalosine ribohydrolase; MqnB; R08587; futalosine hydrolase; futalosine nucleosidase): H2O + Futalosine = HYXN + Dehypoxanthine futalosine
- VMH FTHD: Water + Futalosinate => Hypoxanthine + Dehypoxanthine futalosinate
